APP processing procedure and cleavage products
The roles of amyloid precursor protein (APP) in neurogenesis, implications to pathogenesis and therapy of Alzheimer disease (AD). Zhi-dong Zhou, et al. Cell Adh Migr. 2011 Jul-Aug;5(4):280-292. PMC3210295, F2

APP processing procedure and cleavage products. The non-amyloidogenic APP processing pathway (right) involves proteolytic cleavages by α- and γ-secretases resulting in the generation of sAPPα and carboxyl terminal fragments including P3, CTF83 and AICD. The alternative amyloidogenic APP processing pathway (left) involves proteolytic cleavages by β- and γ-secretases resulting in the generation of sAPPβ and carboxyl terminal fragments including Aβ, CTF99 and and AICD. Aβ peptides could oligomerize and fibrillize leading to AD pathology. sAPPα could function to promote neurogenesis and survival, while AICD could have effects to inhibit neurogenesis possibly via forming complex with Fe65 and leading to transcriptional regulation.
